KLK12 (Homo sapiens): relations recorded in Comparative Toxicogenomics Database
This database curates links between chemicals and genes. Its gene-to-gene pairs are inferred by rule, often only because both genes are linked to the same chemical, so the cited papers may not show a direct effect.

KLK12 has its state changed by CXCL8 [PMID 25435355, 28238931]; HSPA1A [PMID 25435355, 31730894].
KLK12 is affected by 2,3,7,8-tetrachlorodibenzodioxine [PMID 23152189]; Lactic Acid [PMID 30851411]; benzo[a]pyrene [PMID 25435355, 27901495]; bis(2-ethylhexyl) phthalate [PMID 31163220].